Caption: Corticosterone (CORT) binds to a yet-uncharacterized membrane-bound glucocorticoid receptor (mbGR) that activates the Gs–cAMP/PKA pathway to induce endocannabinoid (eCB) synthesis. Endocannabinoids are released into the synapse where they bind to CB1 receptors on GABAergic terminals inhibiting GABA release. This inhibition of GABA release disinhibits norepinephrine (NE) release and increases NE activation of postsynaptic β-adrenoreceptors, increasing the consolidation of emotionally-aversive memories.
Paper: Endocannabinoids: The silent partner of glucocorticoids in the synapse. Matthew N. Hill, et al. Proc Natl Acad Sci U S A. 2009 Mar 24;106(12):4579-4580. PMC2660761, F1
Pathway figure: Corticosterone (CORT) binds to a yet-uncharacterized membrane-bound glucocorticoid receptor (mbGR) that activates the Gs–cAMP/PKA pathway to induce endocannabinoid (eCB) synthesis
